Reactions of EC class 7.3.2 outside named pathways (BKMS-react)

- ABC-type nitrate transporter (EC 7.3.2.4): ATP + H2O + NO3-/out = ADP + phosphate + NO3-/in
   note: natural substrates
   ids: MetaCyc 3.6.3.26-RXN; BRENDA BS141427
- ABC-type sulfate transporter (EC 7.3.2.3): ATP + H2O + sulfate/out = ADP + phosphate + sulfate/in
   note: natural substrates
   ids: MetaCyc ABC-70-RXN; BRENDA BS289740
- ABC-type sulfate transporter (EC 7.3.2.3): ATP + H2O + thiosulfate/out = ADP + phosphate + thiosulfate/in
   note: natural substrates
   ids: MetaCyc ABC-7-RXN; BRENDA BS289741
- ABC-type phosphonate transporter (EC 7.3.2.2): ATP + organophosphonate + H2O = ADP + organophosphonate + phosphate + H+
   note: natural substrates
   ids: MetaCyc 3.6.3.28-RXN
- ABC-type phosphonate transporter (EC 7.3.2.2): ATP + H2O + alkylphosphonate = ADP + phosphate + alkylphosphonate + H+
   note: natural substrates, generic
   ids: MetaCyc ABC-23-RXN
- ABC-type phosphate transporter (EC 7.3.2.1): ATP + phosphate + H2O = ADP + phosphate + H+
   note: natural substrates
   ids: MetaCyc ABC-27-RXN
- arsenite-transporting ATPase (EC 7.3.2.7): ATP + antimonous acid + H2O = ADP + phosphate + antimonous acid + H+
   note: natural substrates
   ids: MetaCyc RXN-22389
-  (EC 7.3.2): cyanate + ATP + H2O = cyanate + ADP + phosphate + H+
   note: natural substrates
   ids: MetaCyc RXN1YI0-9
- ABC-type phosphonate transporter (EC 7.3.2.2): ATP + (aminoalkyl)phosphonate + H2O = ADP + (aminoalkyl)phosphonate + phosphate + H+
   note: natural substrates, generic
   ids: MetaCyc TRANS-RXN-238
- arsenite-transporting ATPase (EC 7.3.2.7): ATP + H2O + cisplatin/in = ADP + phosphate + cisplatin/out
   note: natural substrates
   ids: BRENDA BS402461
- arsenite-transporting ATPase (EC 7.3.2.7): ATP + H2O + antimonite/in = ADP + phosphate + antimonite/out
   note: natural substrates
   ids: BRENDA BS141423
- ABC-type tungstate transporter (EC 7.3.2.6): ATP + H2O + tungstate-[tungstate-binding protein][side 1] = ADP + phosphate + tungstate[side 2] + [tungstate-binding protein][side 1]
   note: natural substrates
   ids: BRENDA BR49719
- ABC-type sulfate transporter (EC 7.3.2.3): ATP + H2O + sulfate-[sulfate-binding protein][side 1] = ADP + phosphate + sulfate[side 2] + [sulfate-binding protein][side 1]
   note: natural substrates
   ids: BRENDA BR40589
- ABC-type nitrate transporter (EC 7.3.2.4): ATP + H2O + nitrate-[nitrate-binding protein][side 1] = ADP + phosphate + nitrate[side 2] + [nitrate-binding protein][side 1]
   note: natural substrates
   ids: BRENDA BR22786
- ABC-type phosphonate transporter (EC 7.3.2.2): ATP + H2O + phosphonate/out = ADP + phosphate + phosphonate/in
   note: natural substrates
   ids: BRENDA BS190115
- ABC-type molybdate transporter (EC 7.3.2.5): ATP + H2O + molybdate-[molybdate-binding protein][side 1] = ADP + phosphate + molybdate[side 2] + [molybdate-binding protein][side 1]
   note: natural substrates
   ids: BRENDA BR22787
- ABC-type phosphate transporter (EC 7.3.2.1): ATP + H2O + phosphate-[phosphate-binding protein][side 1] = ADP + phosphate + phosphate[side 2] + [phosphate-binding protein][side 1]
   note: natural substrates
   ids: BRENDA BR29540
- ABC-type phosphonate transporter (EC 7.3.2.2): ATP + H2O + phosphonate-[phosphonate-binding protein][side 1] = ADP + phosphate + phosphonate[side 2] + [phosphonate-binding protein][side 1]
   note: natural substrates
   ids: BRENDA BR29541
- ABC-type phosphate transporter (EC 7.3.2.1): ATP + H2O + phosphate/out = ADP + phosphate + phosphate/in
   note: natural substrates
   ids: BRENDA BS190114